Organism: Escherichia coli (strain K12 / MC4100 / BW2952)

Sub-pathway: S-adenosyl-L-methionine from L-methionine
Step 1 of 1: S-adenosylmethionine synthase, gene metK (BWG_2664), UniProt C5A0L1, EC 2.5.1.6
  L-methionine + ATP + H2O = S-adenosyl-L-methionine + phosphate + diphosphate [RHEA:21080]
  Cofactors: Mg(2+), K(+)
  Location: Cytoplasm
  Evidence for the pathway: by sequence model

Pathway: S-adenosyl-L-methionine biosynthesis (amino-acid biosynthesis) in Escherichia coli (strain K12 / MC4100 / BW2952).
